Pathway: diglucosyl-diacylglycerol biosynthesis
Organism: Bacillus anthracis (strain A0248)

Class: Glycolipid metabolism

Member: Processive diacylglycerol beta-glucosyltransferase, gene ugtP (BAA_0572), UniProt C3PCX2, EC 2.4.1.315
  a 1,2-diacyl-3-O-(beta-D-glucopyranosyl)-sn-glycerol + UDP-alpha-D-glucose = a 1,2-diacyl-3-O-(beta-D-Glc-(1->6)-beta-D-Glc)-sn-glycerol + UDP + H(+) [RHEA:39031]
  a 1,2-diacyl-3-O-(beta-D-Glc-(1->6)-beta-D-Glc)-sn-glycerol + UDP-alpha-D-glucose = a 1,2-diacyl-3-O-(beta-D-Glc-(1->6)-beta-D-Glc-(1->6)-beta-D-Glc)-sn-glycerol + UDP + H(+) [RHEA:39027]
  a 1,2-diacyl-sn-glycerol + UDP-alpha-D-glucose = a 1,2-diacyl-3-O-(beta-D-glucopyranosyl)-sn-glycerol + UDP + H(+) [RHEA:17285]
  Location: Cell membrane
  Evidence for the pathway: by sequence model
